Justicidin B (cpd07522) in ModelSEED biochemistry

formula C21H16O6, charge 0, mass 364.0; SMILES COc1cc2cc3c(c(-c4ccc5c(c4)OCO5)c2cc1OC)C(=O)OC3; InChIKey RTDRYYULUYRTAN-UHFFFAOYSA-N

KEGG C10636; MetaCyc CPD-13455

Formed in:
- NAD + 7(8)-dihydrojusticidin B <=> NADH + H+ + Justicidin B (rxn22916)
Consumed in:
- NADPH + O2 + H+ + Justicidin B => H2O + NADP + Diphyllin (rxn22908, EC 1.14.13.-)
- Justicidin B => (+)-secoisolariciresinol (rxn23025)
- O2 + Justicidin B + Reduced flavin <=> H2O + H+ + Diphyllin + Flavin (rxn45124)